ITIH4 (inter-alpha (globulin) inhibitor H4 (plasma Kallikrein-sensitive glycoprotein))
Signalling relations curated in SPIKE. Organism: Homo sapiens.

Interacts with: GRB2 (Y2H) [PMID 18624398]